tetrathiomolybdate
Homo sapiens, Comparative Toxicogenomics Database, MeSH C020809

Tetrathiomolybdate results in increased expression of mRNA:
- COL1A1, COL1A2, COL3A1, CSF3R, FCGR3B, FOS, FPR1, HBB, HLA-DPA1, IFITM2, IGFBP7, IGLL5, JCHAIN, LST1, MGP, MNDA, MYO1F, NAMPT, NCF1, PRSS1, PTPRC, REG1A, RGS2, RIPOR2, S100A8, S100A9, SRGN, TAGLN, TSC22D3 (PMID 37290678)
- SLC31A1, SP1 (PMID 22914438)

Tetrathiomolybdate results in decreased expression of mRNA:
- C19orf33, CEACAM5, CEACAM6, CLDN18, CLDN4, CSTB, ERO1A, GPRC5A, KRT19, KRT7, LAMB3, LCN2, NDRG1, PLIN2, SFN, SLC2A1, SPP1, TACSTD2, TFF1, TFF3, TM4SF1 (PMID 37290678)

Tetrathiomolybdate analog results in increased expression of mRNA:
- ANGPT2, BCL2, BCL2L2, CD40, COX5B, CREBZF, CXCR4, GPX3, GSR, HMOX1, JAG1, PTGS2, SLC7A11, SOD2, TXNRD1 (PMID 19323979)

Tetrathiomolybdate results in decreased expression of protein:
- ATP7B, BCL2, CCNB1, CCS, COX17, EGFR, RICTOR, RPTOR, SLC31A1, VEGFA, VEGFB (PMID 37290678)
- PCNA (PMID 24614111)
- PDGFRB (PMID 18480265)

Tetrathiomolybdate analog results in decreased expression of mRNA:
- AGTR2, AQP1, CRABP2, IL2RA, ITGB4, KLF2, HMMR, SOD1 (PMID 19323979)

Tetrathiomolybdate results in decreased phosphorylation of protein:
- AKT1, MTOR, PIK3R1, RPS6KB1 (PMID 37290678)
- MAPK1, MAPK3 (PMID 18480265)

Tetrathiomolybdate analog results in increased expression of protein:
- BCL2, BCL2L2, CDKN1A, HMOX1, SOD2 (PMID 19323979)

Tetrathiomolybdate results in decreased secretion of protein:
- CP (PMID 10656425)
- FGF1 (PMID 18400376)

Tetrathiomolybdate analog results in increased phosphorylation of protein:
- MAPK1, MAPK3 (PMID 19323979)

Tetrathiomolybdate binds to 5' UTR:
- APP (PMID 15681799)

Tetrathiomolybdate results in increased expression of protein:
- BAX (PMID 37290678)

Tetrathiomolybdate results in increased cleavage of protein:
- CASP3 (PMID 37290678)

Tetrathiomolybdate analog affects the localization of protein:
- SOD1 (PMID 19323979)

Tetrathiomolybdate results in decreased activity of protein:
- SOD1 (PMID 18480265)

Tetrathiomolybdate results in increased activity of protein:
- SP1 (PMID 22172574)

Tetrathiomolybdate results in increased expression of:
- SP1 (PMID 22172574)

Tetrathiomolybdate results in decreased expression of:
- SP3 (PMID 22172574)

Tetrathiomolybdate results in increased phosphorylation of protein:
- TP53 (PMID 37290678)

Interactions in context:
- [tetrathiomolybdate binds to APP 5' UTR] which results in decreased expression of APP protein (PMID 15681799, 15681799)
- [tetrathiomolybdate binds to APP 5' UTR] which results in decreased secretion of APP protein modified form (PMID 15681799, 15681799)
- tetrathiomolybdate inhibits the reaction [Copper Sulfate results in increased expression of CCL2 mRNA] (PMID 24225134)
- tetrathiomolybdate inhibits the reaction [Copper Sulfate results in increased expression of CCL2 protein] (PMID 24225134)
- tetrathiomolybdate inhibits the reaction [EGF protein results in increased oxidation of PTPN1 protein] (PMID 18480265)
- tetrathiomolybdate inhibits the reaction [EGF protein results in increased phosphorylation of EGFR protein] (PMID 18480265)
- [tetrathiomolybdate results in decreased activity of SOD1 protein] inhibits the reaction [EGF protein results in increased phosphorylation of MAPK1 protein] (PMID 18480265)
- [tetrathiomolybdate results in decreased activity of SOD1 protein] inhibits the reaction [EGF protein results in increased phosphorylation of MAPK3 protein] (PMID 18480265)
- [tetrathiomolybdate results in decreased activity of SOD1 protein] inhibits the reaction [FGF2 protein results in increased phosphorylation of MAPK1 protein] (PMID 18480265)
- [tetrathiomolybdate results in decreased activity of SOD1 protein] inhibits the reaction [FGF2 protein results in increased phosphorylation of MAPK3 protein] (PMID 18480265)
- Vanadates inhibits the reaction [tetrathiomolybdate inhibits the reaction [FGF2 protein results in increased phosphorylation of MAPK1 protein]] (PMID 18480265)
- Vanadates inhibits the reaction [tetrathiomolybdate inhibits the reaction [FGF2 protein results in increased phosphorylation of MAPK3 protein]] (PMID 18480265)
- Vanadates inhibits the reaction [[tetrathiomolybdate results in decreased activity of SOD1 protein] inhibits the reaction [FGF2 protein results in increased phosphorylation of MAPK1 protein]] (PMID 18480265)
- Vanadates inhibits the reaction [[tetrathiomolybdate results in decreased activity of SOD1 protein] inhibits the reaction [FGF2 protein results in increased phosphorylation of MAPK3 protein]] (PMID 18480265)
- Acetylcysteine inhibits the reaction [tetrathiomolybdate analog results in increased expression of HMOX1 protein] (PMID 19323979)
- Copper inhibits the reaction [tetrathiomolybdate analog results in increased expression of HMOX1 protein] (PMID 19323979)
- [tetrathiomolybdate analog results in increased abundance of Superoxides] which results in increased reduction of HMOX1 protein (PMID 19323979)
- tetrathiomolybdate inhibits the reaction [Copper Sulfate results in increased expression of ICAM1 mRNA] (PMID 24225134)
- tetrathiomolybdate inhibits the reaction [Copper Sulfate results in increased expression of ICAM1 protein] (PMID 24225134)
- tetrathiomolybdate inhibits the reaction [IGF1 protein results in increased phosphorylation of IGF1R protein] (PMID 18480265)
- [tetrathiomolybdate results in decreased activity of SOD1 protein] inhibits the reaction [IGF1 protein results in increased phosphorylation of MAPK1 protein] (PMID 18480265)
- [tetrathiomolybdate results in decreased activity of SOD1 protein] inhibits the reaction [IGF1 protein results in increased phosphorylation of MAPK3 protein] (PMID 18480265)
- Hydrogen Peroxide inhibits the reaction [tetrathiomolybdate results in decreased phosphorylation of MAPK1 protein] (PMID 18480265)
- Hydrogen Peroxide inhibits the reaction [tetrathiomolybdate results in decreased phosphorylation of MAPK3 protein] (PMID 18480265)
- tetrathiomolybdate inhibits the reaction [Copper results in increased phosphorylation of MAPT protein] (PMID 25671100)
- tetrathiomolybdate analog affects the localization of and results in increased activity of NFE2L2 protein (PMID 19323979)
- tetrathiomolybdate results in decreased phosphorylation of and results in decreased degradation of NFKBIA protein (PMID 24225134)
- tetrathiomolybdate promotes the reaction [SP1 protein binds to SLC31A1 promoter] (PMID 22172574)
- [tetrathiomolybdate results in increased expression of SLC31A1 mRNA] which results in decreased susceptibility to Oxaliplatin (PMID 22914438)
- [tetrathiomolybdate results in increased expression of SLC31A1 mRNA] which results in increased susceptibility to Carboplatin (PMID 22914438)
- [tetrathiomolybdate results in increased expression of SLC31A1 mRNA] which results in increased susceptibility to Cisplatin (PMID 22914438)
- SLC31A2 mRNA results in decreased susceptibility to tetrathiomolybdate (PMID 24522273)
- [tetrathiomolybdate results in decreased activity of SOD1 protein] which results in decreased abundance of Hydrogen Peroxide (PMID 18480265)
- [tetrathiomolybdate results in decreased activity of SOD1 protein] which results in increased abundance of Superoxides (PMID 18480265)
- tetrathiomolybdate promotes the reaction [SP1 protein binds to SP1 promoter] (PMID 22172574, 22172574)
- [tetrathiomolybdate results in decreased abundance of Copper] which results in increased expression of SP1 protein (PMID 22172574)
- tetrathiomolybdate inhibits the reaction [Copper Sulfate results in increased expression of VCAM1 mRNA] (PMID 24225134)
- tetrathiomolybdate inhibits the reaction [Copper Sulfate results in increased expression of VCAM1 protein] (PMID 24225134)

Effects on cell and tissue processes:
- tetrathiomolybdate results in increased apoptotic process, in Pancreas, Cell Line, Tumor (PMID 37290678)
- Copper inhibits the reaction [tetrathiomolybdate results in decreased cell population proliferation], in Ovary, Cell Line, Tumor (PMID 24218578)
- Deoxyglucose promotes the reaction [tetrathiomolybdate results in decreased cell population proliferation], in Ovary, Cell Line, Tumor (PMID 24218578)
- Oxamic Acid promotes the reaction [tetrathiomolybdate results in decreased cell population proliferation], in Ovary, Cell Line, Tumor (PMID 24218578)
- tetrathiomolybdate inhibits the reaction [BRAF protein mutant form results in increased cell population proliferation], in Fibroblasts, Cell Line, Transformed (PMID 24717435)
- tetrathiomolybdate results in decreased cell population proliferation, in Ovary, Cell Line, Tumor (PMID 24218578)
- tetrathiomolybdate results in decreased cell population proliferation, in Skin, Cell Line, Tumor (PMID 24717435)
- tetrathiomolybdate results in decreased cellular metabolic process, in Pancreas, Cell Line, Tumor (PMID 37290678)
- [tetrathiomolybdate results in decreased cellular metabolic process] which results in decreased expression of SLC31A1 protein, in Pancreas, Cell Line, Tumor (PMID 37290678)
- tetrathiomolybdate results in decreased copper ion transport, in Human Umbilical Vein Endothelial Cells (PMID 21750178)
- tetrathiomolybdate results in decreased copper ion transport, in MCF-7 Cells (PMID 21750178)
- tetrathiomolybdate results in decreased copper ion transport, in Brain, Cell Line, Tumor (PMID 21750178)
- tetrathiomolybdate inhibits the reaction [[Copper co-treated with di-2-pyridylketone-4,4-dimethyl-3-thiosemicarbazone] results in increased detection of oxidative stress] (PMID 21750178)
- tetrathiomolybdate results in decreased endothelial cell activation, in Aorta, Endothelial Cells, Cells, Cultured (PMID 24225134)
- [tetrathiomolybdate affects mitotic cell cycle process] which results in decreased G0 to G1 transition, in Pancreas, Cell Line, Tumor (PMID 37290678)
- [tetrathiomolybdate affects mitotic cell cycle process] which results in decreased G2/M transition of mitotic cell cycle, in Pancreas, Cell Line, Tumor (PMID 37290678)
- tetrathiomolybdate results in increased lactate biosynthetic process, in Pancreas, Cell Line, Tumor (PMID 24218578)
- tetrathiomolybdate results in increased lactate biosynthetic process, in Breast, Cell Line, Tumor (PMID 24218578)
- tetrathiomolybdate results in increased lactate biosynthetic process, in Ovary, Cell Line, Tumor (PMID 24218578)
- tetrathiomolybdate affects mitotic cell cycle process, in Pancreas, Cell Line, Tumor (PMID 37290678)
- Copper Sulfate inhibits the reaction [tetrathiomolybdate results in increased negative regulation of cell population proliferation], in Prostate, Cell Line, Tumor (PMID 25320179)
- tetrathiomolybdate inhibits the reaction [Disulfiram results in increased negative regulation of cell population proliferation], in Prostate, Cell Line, Tumor (PMID 25320179)
- tetrathiomolybdate results in increased negative regulation of cell population proliferation, in Prostate, Cell Line, Tumor (PMID 25320179)
- tetrathiomolybdate results in increased negative regulation of cell population proliferation, in Prostate, Epithelium, Cell Line (PMID 25320179)
- SLC31A2 mRNA inhibits the reaction [tetrathiomolybdate results in increased positive regulation of cell death], in Ovary, Cell Line, Tumor (PMID 24522273)
- tetrathiomolybdate results in increased positive regulation of cell death, in Ovary, Cell Line, Tumor (PMID 24522273)
- tetrathiomolybdate results in decreased positive regulation of cell population proliferation, in Pulmonary Artery, Endothelial Cells, Cells, Cultured (PMID 24614111)
- tetrathiomolybdate inhibits the reaction [TNF protein results in increased positive regulation of NF-kappaB transcription factor activity], in Aorta, Endothelial Cells, Cells, Cultured (PMID 24225134)
